Organism: Acinetobacter baumannii (strain AYE)

Sub-pathway: CO(2) and NH(3) from urea (urease route)
Step 1 of 1: Urease subunit gamma, gene ureA (ABAYE2778), UniProt B0V9P7, EC 3.5.1.5
  urea + 2 H2O + H(+) = hydrogencarbonate + 2 NH4(+) [RHEA:20557]
  Location: Cytoplasm
  Evidence for the pathway: by sequence model
Step 1 of 1: Urease subunit beta, gene ureB (ABAYE2777), UniProt B0V9P6, EC 3.5.1.5
  urea + 2 H2O + H(+) = hydrogencarbonate + 2 NH4(+) [RHEA:20557]
  Location: Cytoplasm
  Evidence for the pathway: by sequence model

Pathway: urea degradation (nitrogen metabolism) in Acinetobacter baumannii (strain AYE).
